Mechanistic Link between Vitamin B12 and Alzheimer’s Disease
Mechanistic Link between Vitamin B12 and Alzheimer’s Disease. Anna Andrea Lauer, et al. Biomolecules. 2022 Jan;12(1):129. PMC8774227, F2

Stylized illustration of the homocysteine/methionine cycle and biochemical mechanism of action of vitamin B12 in the homocysteine/methionine and the methyl-malonyl-CoA pathway. The complex Kennedy pathway involved in phosphatidylcholine synthesis is not illustrated in detail. PtDEth: phosphatidylethanolamine; PtDCh: phosphatidylcholine; SAM: s-adenosyl-methionine; SAH: s-adenosyl-homocysteine.
